Pathway figure: Synthesis of Biologically Relevant 1,2,3- and 1,3,4-Triazoles: From Classical Pathway to Green Chemistry
Paper: Synthesis of Biologically Relevant 1,2,3- and 1,3,4-Triazoles: From Classical Pathway to Green Chemistry. Lori Gonnet, et al. Molecules. 2021 Sep;26(18):5667. PMC8464795, SF9

Caption: Synthesis of fluorinated-1,2,4-triazole 36.
